Pathway figure: Genetic and pharmacological tools to study the role of discoidin domain receptors in kidney disease
Paper: Genetic and pharmacological tools to study the role of discoidin domain receptors in kidney disease. Corina M. Borza, et al. Front Pharmacol. 2022;13:1001122. PMC9554349, F3
Automatic matches of the figure's words to Homo sapiens gene names (unchecked): CTNNB1, DDR1, STAT3, CD36
Automatic matches of the figure's words to Mus musculus gene names (unchecked): Ctnnb1, Ddr1, Stat3, Cd36

Caption: Potential DDR1-mediated pro-inflammatory and pro-fibrotic responses in resident kidney cells. Upregulation of DDR1 in injured proximal tubule cells can contribute to inflammation by promoting MCP-1 production via a BCR/β-catenin pathway. It addition, it can contribute to fibrosis by translocating to the nucleus and promoting collagen transcription (non canonical signaling) or TGF-β secretion via STAT3 activation. In injured podocytes, DDR1 can interact with CD36 thus leading to free fatty acid (FFA) uptake, cell damage and in turn fibrosis. See text for details.
